L-leucine biosynthesis in Pseudomonas putida (strain GB-1)

Class: Amino-acid biosynthesis

Sub-pathway: L-leucine from 3-methyl-2-oxobutanoate
Step 1 of 4: 2-isopropylmalate synthase, gene leuA (PputGB1_1023), UniProt B0KRD9, EC 2.3.3.13
  3-methyl-2-oxobutanoate + acetyl-CoA + H2O = (2S)-2-isopropylmalate + CoA + H(+) [RHEA:21524]
  Cofactors: Mg(2+)
  Location: Cytoplasm
  Evidence for the pathway: by sequence model
Step 2 of 4: 3-isopropylmalate dehydratase large subunit, gene leuC (PputGB1_1516), UniProt B0KF81, EC 4.2.1.33
  (2R,3S)-3-isopropylmalate = (2S)-2-isopropylmalate [RHEA:32287]
  Cofactors: [4Fe-4S] cluster
  Function: Catalyzes the isomerization between 2-isopropylmalate and 3-isopropylmalate, via the formation of 2-isopropylmaleate.
  Evidence for the pathway: by sequence model
Step 2 of 4: 3-isopropylmalate dehydratase small subunit, gene leuD (PputGB1_1517), UniProt B0KF82, EC 4.2.1.33
  (2R,3S)-3-isopropylmalate = (2S)-2-isopropylmalate [RHEA:32287]
  Function: Catalyzes the isomerization between 2-isopropylmalate and 3-isopropylmalate, via the formation of 2-isopropylmaleate.
  Evidence for the pathway: by sequence model
